2,3,4,7,8-pentachlorodibenzofuran
Gallus gallus, Comparative Toxicogenomics Database, MeSH C038890

2,3,4,7,8-pentachlorodibenzofuran results in increased activity of protein:
- AHR (PMID 22923492)

2,3,4,7,8-pentachlorodibenzofuran results in increased expression of mRNA:
- CYP1A1 (PMID 19884122)

Interactions in context:
- 2,3,4,7,8-pentachlorodibenzofuran results in increased activity of [AHR protein binds to ARNT protein] (PMID 11294989)
